MNXR124095: VALGLU-RXN.c

Reaction: 2-oxoglutarate (MNXM1368744) + 5-acetamidopentanoate (MNXM3186) + H2O (WATER) = 5-oxopentanoate (MNXM1410) + acetate (MNXM26) + L-glutamate (MNXM741173)
Mass and charge balanced.
Compounds:
- 2-oxoglutarate (MNXM1368744; chebi:16810), C5H4O5, charge -2, SMILES O=C([O-])CCC(=O)C(=O)[O-]
- 5-acetamidopentanoate (MNXM3186; chebi:79193), C7H12NO3, charge -1, SMILES CC(=O)NCCCCC(=O)[O-]
- H2O (WATER; mnx:WATER), H2O, charge 0, SMILES [H]O[H]
- 5-oxopentanoate (MNXM1410; chebi:16120), C5H7O3, charge -1, SMILES O=CCCCC(=O)[O-]
- acetate (MNXM26; chebi:30089), C2H3O2, charge -1, SMILES CC(=O)[O-]
- L-glutamate (MNXM741173; chebi:29985), C5H8NO4, charge -1, SMILES [NH3+][C@@H](CCC(=O)[O-])C(=O)[O-]
EC numbers: 2.6.1; 2.6.1.-

The same reaction in each source database:
- MetaCyc VALGLU-RXN: H2O + 5-acetamidovalerate + 2-oxoglutarate <=> L-glutamate + glutarate semialdehyde + acetate
- ModelSEED rxn27437 (VALGLU-RXN.c): H2O + 2-Oxoglutarate + 5-Acetamidopentanoate = L-Glutamate + Acetate + 5-Oxopentanoate
